LEF1 (Homo sapiens): relations recorded in PhosphoSitePlus

LEF1 has its phosphorylation controlled by CSNK2A1 [PMID 17113388, 23749302, 25850435, 27251275]; NLK [PMID 10380924, 10391247, 12482967, 12556497, 15066285, 15473860 and 5 more].